# 10-carbomethoxy-13-deoxycarminomycin esterase
KEGG ortholog K15953
Symbol: dnrP, dauP

[Reactions catalysed]
Rhodomycin D + H2O <=> 10-Carboxy-13-deoxycarminomycin + Methanol (R06685)
10-Carboxy-13-deoxycarminomycin <=> 13-Deoxycarminomycin + CO2 (R06686)

[Pathways]
Biosynthesis of type II polyketide products (map01057)
Biosynthesis of secondary metabolites (map01110)

[References]
Dickens ML et al. In vivo and in vitro bioconversion of epsilon-rhodomycinone glycoside to doxorubicin: functions of DauP, DauK, and DoxA. J Bacteriol 179:2641-50 (1997) PMID:9098063
